A KEGG ortholog group

Modules
- Salmonella enterica pathogenicity signature, Vi antigen (M00857)

Functional classification
- KEGG Orthology (KO) > Brite Hierarchies > Protein families: signaling and cellular processes > Transporters
- Transporters > Other transporters > Pores ion channels

Name of this ortholog: Vi polysaccharide export protein VexA
KEGG ortholog K22924
Symbol: vexA, tviF

Cross-references
- COG: COG1596
- GO: 0015159
- TC: 1.B.18.2.1

References
- Hashimoto Y et al. Complete nucleotide sequence and molecular characterization of ViaB region encoding Vi antigen in Salmonella typhi. J Bacteriol 175:4456-65 (1993) PMID:8331073
- Wetter M et al. Molecular characterization of the viaB locus encoding the biosynthetic machinery for Vi capsule formation in Salmonella Typhi. PLoS One 7:e45609 (2012) doi:10.1371/journal.pone.0045609
